A pathway in Mus musculus.

Interactions:
- Epo -> Epor
- Ptpru -| Jak2
- Jak2 -> P; P (2xStat1 complex)
- P (Grb2:Raf1:Sos1:Irs2:Jak2:Irs1:Rasa1 complex) -> Map2k1
- P -> P; P (Stat5b:Stat5a complex)
- Socs1:Cish complex -| Jak2
- P -> P; P (2xStat3 complex)

Genes and proteins (26): Epor, Jak2, Src, Pik3cg, Grb2, Epo, Shc1, Pdk1, Stat1, Mapk3, Map2k1, Map2k2, Akt1, Mapk1, Socs1, Stat5b, Cish, Stat5a, Stat3, Ptprc, Ptpru, Raf1, Sos1, Irs2, Irs1, Rasa1

This is the pathway: EPO receptor signaling
Mus musculus pathway, WikiPathways WP1249
This pathway was inferred from Homo sapiens pathway WP581(r22574)] with a 100% conversion rate.
Classified as: erythropoietin signaling pathway

The erythropoietin receptor is a 66 kDa peptide and is a member of the cytokine receptor family. The receptor is tyrosine phosphorylated upon binding by erythropoietin and associates with and activates the tyrosine kinase, JAK2, which activates different intracellular pathways including: Ras/MAP kinase, phosphatidylinositol 3-kinase and STAT transcription factors. The stimulated erythropoietin receptor appears to have a role in erythroid cell survival. Defects in the erythropoietin receptor may produce erythroleukemia and familial erythrocytosis. Source: Wikipedia

This pathway is based on ScienceSlides.

References:
- Lacombe C et al. (1999) The molecular biology of erythropoietin. Nephrol Dial Transplant. PMID 10334664
- Zhu Y et al. (1994) The molecular physiology of erythropoietin and the erythropoietin receptor. Curr Opin Hematol. PMID 9371269